Mitochondrial pathway: CIV assembly factors
Species: Homo sapiens
Database: MitoCarta3.0 (Rath et al. 2021, PMID:33174596)
Parent terms: is a Complex IV

Members (30):
- CEP89 (centrosomal protein 89): (intermembrane space)
- CMC1 (C-X9-C motif containing 1): (intermembrane space)
- CMC2 (C-X9-C motif containing 2): (intermembrane space)
- COA1 (cytochrome c oxidase assembly factor 1): (inner membrane)
- COA3 (cytochrome c oxidase assembly factor 3): (inner membrane)
- COA4 (cytochrome c oxidase assembly factor 4 homolog): (intermembrane space)
- COA5 (cytochrome c oxidase assembly factor 5): (intermembrane space)
- COA6 (cytochrome c oxidase assembly factor 6): (intermembrane space)
- COA7 (cytochrome c oxidase assembly factor 7): (intermembrane space)
- COA8 (cytochrome c oxidase assembly factor 8): (inner membrane)
- COX10 (cytochrome c oxidase assembly factor heme A:farnesyltransferase COX10): (inner membrane)
- COX11 (cytochrome c oxidase copper chaperone COX11): (inner membrane)
- COX14 (cytochrome c oxidase assembly factor COX14): (inner membrane)
- COX15 (cytochrome c oxidase assembly factor COX15): (inner membrane)
- COX16 (cytochrome c oxidase assembly factor COX16): (inner membrane)
- COX17 (cytochrome c oxidase copper chaperone COX17): (intermembrane space)
- COX18 (cytochrome c oxidase assembly factor COX18): (inner membrane)
- COX19 (cytochrome c oxidase assembly factor COX19): (intermembrane space)
- COX20 (cytochrome c oxidase assembly factor COX20): (inner membrane)
- HIGD1A (HIG1 hypoxia inducible domain family member 1A): (inner membrane)
- PET100 (PET100 cytochrome c oxidase chaperone): (inner membrane)
- PET117 (PET117 cytochrome c oxidase chaperone): (inner membrane)
- PNKD (PNKD metallo-beta-lactamase domain containing): (inner membrane)
- SCO1 (synthesis of cytochrome C oxidase 1): (inner membrane)
- SCO2 (synthesis of cytochrome C oxidase 2): (inner membrane)
- SMIM20 (small integral membrane protein 20): (inner membrane)
- SURF1 (SURF1 cytochrome c oxidase assembly factor): (inner membrane)
- TACO1 (translational activator of cytochrome c oxidase I): (matrix)
- TIMM21 (translocase of inner mitochondrial membrane 21): (inner membrane)
- TMEM177 (transmembrane protein 177): (inner membrane)
